2-iminoacetate synthase
EC 4.1.99.19
Class: Lyases > Carbon-carbon lyases > Other carbon-carbon lyases
Systematic name: L-tyrosine 4-methylphenol-lyase (2-iminoacetate-forming)
Also called: thiH (gene name)

Reaction:
  L-tyrosine + S-adenosyl-L-methionine + NADPH = 2-iminoacetate + 4-methylphenol + 5'-deoxyadenosine + L-methionine + NADP+ + H+

Reactions in KEGG:
  L-Tyrosine + S-Adenosyl-L-methionine + Reduced acceptor <=> Iminoglycine + 4-Cresol + 5'-Deoxyadenosine + L-Methionine + Acceptor (R10246)

Substrates:
  L-tyrosine; S-adenosyl-L-methionine; NADPH

Products:
  2-iminoacetate; 4-methylphenol; 5'-deoxyadenosine; L-methionine; NADP+; H+

Pathways:
  Thiamine metabolism (map00730)
  Metabolic pathways (map01100)

Comment:
  Binds a [4Fe-4S] cluster that is coordinated by 3 cysteines and an exchangeable S-adenosyl-L-methionine molecule. The first stage of catalysis is reduction of the S-adenosyl-L-methionine to produce methionine and a 5-deoxyadenosin-5-yl radical that is crucial for the conversion of the substrate. The reductant is assumed to be NADPH, which is provided by a flavoprotein:NADPH oxidoreductase system [4]. Part of the pathway for thiamine biosynthesis.

Orthologs:
  2-iminoacetate synthase (thiH, K03150): E. coli thiH

History:
  EC 4.1.99.19 created 2011, modified 2014

References:
  Leonardi R et al. Thiamine biosynthesis in Escherichia coli: isolation and initial characterisation of the ThiGH complex. FEBS Lett 539:95-9 (2003) PMID:12650933
  Kriek M et al. Thiamine biosynthesis in Escherichia coli: identification of the intermediate and by-product derived from tyrosine. Angew Chem Int Ed Engl 46:9223-6 (2007) PMID:17969213
  Kriek M et al. Thiazole synthase from Escherichia coli: an investigation of the substrates and purified proteins required for activity in vitro. J Biol Chem 282:17413-23 (2007) PMID:17403671
  Challand MR et al. Catalytic activity of the anaerobic tyrosine lyase required for thiamine biosynthesis in Escherichia coli. J Biol Chem 285:5240-8 (2010) PMID:19923213
